6alpha-hydroxy-28-norteasterone (cpd39717) in ModelSEED biochemistry

formula C27H48O4, charge 0; SMILES CC(C)C[C@@H](O)[C@H](O)[C@@H](C)[C@H]1CC[C@H]2[C@@H]3C[C@H](O)[C@H]4C[C@@H](O)CC[C@]4(C)[C@H]3CC[C@]12C; InChIKey ZZAPBLBSABULBK-FFMUGVTPSA-N

ChEBI 188987

Formed in:
- O2 + 6-deoxo-28-norteasterone + reduced [NADPH--hemoprotein reductase] <=> H2O + H+ + 6alpha-hydroxy-28-norteasterone + oxidized [NADPH--hemoprotein reductase] (rxn56859)
Consumed in:
- O2 + 6alpha-hydroxy-28-norteasterone + reduced [NADPH--hemoprotein reductase] <=> 2 H2O + H+ + 28-norteasterone + oxidized [NADPH--hemoprotein reductase] (rxn56860)